Organism: Gloeobacter violaceus (strain ATCC 29082 / PCC 7421)

Sub-pathway: L-isoleucine from 2-oxobutanoate
Step 2 of 4: Ketol-acid reductoisomerase (NADP(+)), gene ilvC (gll2657), UniProt Q7NH80, EC 1.1.1.86
  (2R)-2,3-dihydroxy-3-methylbutanoate + NADP(+) = (2S)-2-acetolactate + NADPH + H(+) [RHEA:22068]
  (2R,3R)-2,3-dihydroxy-3-methylpentanoate + NADP(+) = (S)-2-ethyl-2-hydroxy-3-oxobutanoate + NADPH + H(+) [RHEA:13493]
  Cofactors: Mg(2+)
  Function: Involved in the biosynthesis of branched-chain amino acids (BCAA). Catalyzes an alkyl-migration followed by a ketol-acid reduction of (S)-2-acetolactate (S2AL) to yield (R)-2,3-dihydroxy-isovalerate. In the isomerase reaction, S2AL is rearranged via a Mg-dependent methyl migration to produce 3-hydroxy-3-methyl-2-ketobutyrate (HMKB). In the reductase reaction, this 2-ketoacid undergoes a metal-dependent reduction by NADPH to yield (R)-2,3-dihydroxy-isovalerate.
  Evidence for the pathway: by sequence model
Step 3 of 4: Dihydroxy-acid dehydratase, gene ilvD (gll3168), UniProt Q7NGK1, EC 4.2.1.9
  (2R)-2,3-dihydroxy-3-methylbutanoate => 3-methyl-2-oxobutanoate + H2O [RHEA:24809]
  (2R,3R)-2,3-dihydroxy-3-methylpentanoate => (S)-3-methyl-2-oxopentanoate + H2O [RHEA:27694]
  Cofactors: [2Fe-2S] cluster, Mg(2+)
  Evidence for the pathway: by sequence model

Pathway: L-isoleucine biosynthesis (amino-acid biosynthesis) in Gloeobacter violaceus (strain ATCC 29082 / PCC 7421).
